Reaction: ADP + (9S,13S,15Z)-12-oxophyto-10,15-dienoate + NADPH = NADP(+) + (1S,2S)-OPC-8
Not balanced or not checked.

The same reaction in each source database:
- ModelSEED: NADP + OPC-8:0 = NADPH + ADP + 12-OPDA

Names: 8-[(1R,2R)-3-oxo-2-{(Z)-pent-2-enyl}cyclopentyl]octanoate:NADP+ 4-oxidoreductase; R03401_c; 12-oxophytodienoate reductase
EC numbers: 1.3.1.42 (12-oxophytodienoate reductase)
Source identifiers: ModelSEED rxn31673
MetaNetX MNXR179985
